GALNT7 (Homo sapiens): relations recorded in Recon X
Pathway Commons derived these pairs by rule from the database's reactions. Any PMIDs belong to those reactions, and may not test the pair.

GALNT7 catalyses a step that follows the step catalysed by SLC35A2 [PMID 8889805, 9010752, 9399569, 9562625, 9765313, 10767557 and 5 more].
GALNT7 catalyses a step that precedes the step catalysed by C1GALT1 [PMID 9765313, 10767557, 11677243, 12417297, 12507512, 12634319 and 1 more]; ENTPD4 [PMID 9556635, 9765313, 10393803, 10767557, 10858452, 12417297 and 3 more]; GCNT1 [PMID 9765313, 9915862, 10767557, 12417297, 12507512, 12634319 and 1 more]; ST6GALNAC1 [PMID 9765313, 10767557, 12417297, 12507512, 12634319, 15147861].
GALNT7 controls consumption of UDP-N-acetyl-D-galactosamine(2-) [PMID 9295285, 9394011, 9765313, 10767557, 12417297, 12507512 and 3 more].
GALNT7 controls production of Tn antigen [PMID 9765313, 10767557, 12417297, 12507512, 12634319, 15147861]; UDP(3-) [PMID 9295285, 9394011, 9765313, 10767557, 12417297, 12507512 and 3 more].